Pathway: LPS lipid A biosynthesis
Organism: Syntrophobacter fumaroxidans (strain DSM 10017 / MPOB)

Class: Bacterial outer membrane biogenesis

Member: UDP-3-O-acylglucosamine N-acyltransferase, gene lpxD (Sfum_3747), UniProt A0LPR5, EC 2.3.1.191
  a UDP-3-O-[(3R)-3-hydroxyacyl]-alpha-D-glucosamine + a (3R)-hydroxyacyl-[ACP] = a UDP-2-N,3-O-bis[(3R)-3-hydroxyacyl]-alpha-D-glucosamine + holo-[ACP] + H(+) [RHEA:53836]
  Function: Catalyzes the N-acylation of UDP-3-O-acylglucosamine using 3-hydroxyacyl-ACP as the acyl donor. Is involved in the biosynthesis of lipid A, a phosphorylated glycolipid that anchors the lipopolysaccharide to the outer membrane of the cell.
  Evidence for the pathway: by sequence model
